# 4-hydroxymandelate synthase
KEGG ortholog K24788
Symbol: HPDL
EC: 1.13.11.46

## Diseases
  Hereditary spastic paraplegia (H00266)
  Spastic quadriplegic cerebral palsy (H01097)
  Neurodevelopmental disorder with structural brain abnormalities (H02470)

## Functional classification
  KEGG Orthology (KO) > Not Included in Pathway or Brite > Unclassified: metabolism > Enzymes with EC numbers

## Genes in model organisms
  Homo sapiens (human): HPDL
  Mus musculus (house mouse): Hpdl
  Rattus norvegicus (rat): Hpdl
  Danio rerio (zebrafish): hpdl

## References
  Husain RA et al. Bi-allelic HPDL Variants Cause a Neurodegenerative Disease Ranging from Neonatal Encephalopathy to Adolescent-Onset Spastic Paraplegia. Am J Hum Genet 107:364-373 (2020) doi:10.1016/j.ajhg.2020.06.015
